MNXR167211: reaction in the MetaNetX namespace

Reaction: malonyl-CoA (MNXM1106093) + (13Z,16Z,19Z,22Z,25Z)-octacosapentaenoyl-CoA (MNXM145941) + H(+) (MNXM1) = CO2 (MNXM13) + 3-oxo-(15Z,18Z,21Z,24Z,27Z)-triacontapentaenoyl-CoA (MNXM146092) + CoA (MNXM727276)
Mass and charge balanced.
Compounds:
- malonyl-CoA (MNXM1106093; chebi:57384), C24H33N7O19P3S, charge -5, SMILES CC(C)(COP(=O)([O-])OP(=O)([O-])OC[C@H]1O[C@@H](N2C=NC3=C2N=CN=C3N)[C@H](O)[C@@H]1OP(=O)([O-])[O-])[C@@H](O)C(=O)NCCC(=O)NCCSC(=O)CC(=O)[O-]
- (13Z,16Z,19Z,22Z,25Z)-octacosapentaenoyl-CoA (MNXM145941; chebi:74233), C49H76N7O17P3S, charge -4, SMILES CC/C=C\C/C=C\C/C=C\C/C=C\C/C=C\CCCCCCCCCCCC(=O)SCCNC(=O)CCNC(=O)[C@H](O)C(C)(C)COP(=O)([O-])OP(=O)([O-])OC[C@H]1O[C@@H](N2C=NC3=C2N=CN=C3N)[C@H](O)[C@@H]1OP(=O)([O-])[O-]
- H(+) (MNXM1; mnx:PROTON), H, charge 1, SMILES [H+]
- CO2 (MNXM13; chebi:16526), CO2, charge 0, SMILES O=C=O
- 3-oxo-(15Z,18Z,21Z,24Z,27Z)-triacontapentaenoyl-CoA (MNXM146092; chebi:74246), C51H78N7O18P3S, charge -4, SMILES CC/C=C\C/C=C\C/C=C\C/C=C\C/C=C\CCCCCCCCCCCC(=O)CC(=O)SCCNC(=O)CCNC(=O)[C@H](O)C(C)(C)COP(=O)([O-])OP(=O)([O-])OC[C@H]1O[C@@H](N2C=NC3=C2N=CN=C3N)[C@H](O)[C@@H]1OP(=O)([O-])[O-]
- CoA (MNXM727276; chebi:57287), C21H32N7O16P3S, charge -4, SMILES CC(C)(COP(=O)([O-])OP(=O)([O-])OC[C@H]1O[C@@H](N2C=NC3=C2N=CN=C3N)[C@H](O)[C@@H]1OP(=O)([O-])[O-])[C@@H](O)C(=O)NCCC(=O)NCCS

The same reaction in each source database:
- Rhea 36843: (13Z,16Z,19Z,22Z,25Z)-octacosapentaenoyl-CoA + malonyl-CoA + H(+) = 3-oxo-(15Z,18Z,21Z,24Z,27Z)-triacontapentaenoyl-CoA + CO2 + CoA
